Reaction: a 2'-deoxyribonucleoside 5'-phosphate + Nucleoside = a 2'-deoxyribonucleoside + Nucleotide
Not balanced or not checked.
Compounds:
- a 2'-deoxyribonucleoside 5'-phosphate (MNXM6057; chebi:65317), C5H8O6P*, charge -2, SMILES [*][C@H]1C[C@H](O)[C@@H](COP(=O)([O-])[O-])O1
- Nucleoside (MNXM730843; keggC:C00801), C5H9O4*, charge 0, SMILES [*][C@@H]1O[C@H](CO)[C@@H](O)[C@H]1O
- a 2'-deoxyribonucleoside (MNXM734511; chebi:18274), C5H9O3*, charge 0, SMILES [*][C@H]1C[C@H](O)[C@@H](CO)O1
- Nucleotide (MNXM735416; keggC:C00215)

The same reaction in each source database:
- KEGG: Nucleotide + Deoxynucleoside <=> Nucleoside + Deoxynucleoside 5'-phosphate

Names: nucleotide:nucleoside 5'-phosphotransferase; nucleoside phosphotransferase
EC numbers: 2.7.1.77 (nucleoside phosphotransferase)
Source identifiers: KEGG R07341
MetaNetX MNXR149875
